Caption: A model of the WβA pathway in the epithelial seam stem cells. Negative regulators of the TCF-export pathway (PRY-1/Axin, APR-1/APC) are localized to the anterior cortex by positive regulators of Wnt signaling on the posterior cortex (Frizzled, Disheveled). APR-1/APC stabilizes microtubules (MT) in the anterior daughter to increase WRM-1/β-catenin nuclear export and cortical localization. Higher nuclear levels of WRM-1/β-catenin in the posterior daughter cell facilitate POP-1/TCF nuclear export. How SYS-1/β-catenin asymmetry is generated is presently unclear, although previous data indicate that APR-1/APC might be involved (?). β, SYS-1/β-catenin (red); W, WRM-1/β-catenin (green); T, POP-1/TCF (blue); Fz, Frizzled (white); D, Disheveled (white); Ax, PRY-1/Axin (gray); Ap, APR-1/APC (gray).
Paper: The tumor suppressor APC differentially regulates multiple β-catenins through the function of axin and CKIα during C. elegans asymmetric stem cell divisions. Austin T. Baldwin, et al. J Cell Sci. 2014 Jun 15;127(12):2771-2781. PMC6518273, F1
Pathway figure: The WBA pathway in the epithelial seam stem cells
